Structure, function, and biosynthesis of nickel‐dependent enzymes
Structure, function, and biosynthesis of nickel‐dependent enzymes. Marila Alfano, et al. Protein Sci. 2020 May;29(5):1071-1089. PMC7184782, F7

Maturation of LarA and MCR. (a). Proposed mechanism for the biosynthesis of the nickel‐pincer nucleotide, followed by its incorporation into LarA (adapted from Reference ). (b). Biosynthetic pathway of coenzyme F430 by the Cfb machinery (adapted from Reference ) and proposed working model for MCR assembly (adapted from Reference )
